RHEA:39919: 1-O-(alk-1-enyl)-sn-glycero-3-phosphate + H2O = 1-O-(alk-1-enyl)-sn-glycerol + phosphate

Participants:
- 1-O-(alk-1-enyl)-sn-glycero-3-phosphate [1-(alk-1-enyl)-sn-glycero-3-phosphate(2−)]: CHEBI:73325; formula C5H8O6PR, charge -2; SMILES *C=COC[C@@H](O)COP(=O)([O-])[O-]
- H2O [water]: CHEBI:15377; formula H2O, charge 0; SMILES O
- 1-O-(alk-1-enyl)-sn-glycerol [1-(alk-1-enyl)-sn-glycerol]: CHEBI:73322; formula C5H9O3R, charge 0; SMILES *C=COC[C@@H](O)CO
- phosphate [hydrogenphosphate]: CHEBI:43474; formula HO4P, charge -2; SMILES O=P([O-])([O-])O
Reaction SMILES (left to right): *C=COC[C@@H](O)COP(=O)([O-])[O-].[H]O[H]>>*C=COC[C@@H](O)CO.O=P([O-])([O-])O
Status: approved, chemically balanced.
General form of 1 reaction(s):
- a 1-O-(1Z-alkenyl)-sn-glycero-3-phosphate + H2O = 1-O-(1Z-alkenyl)-sn-glycerol + phosphate (RHEA:41636)

Literature: PMID:4855486
